Organism: Mus musculus

Ligands in cell-cell communication lists:
1. Adenosine triphosphate: listed by MEBOCOST; metabolite receptor; PMID 24335194
2. Cdh5 (Cadherin-5): listed by NicheNet v1; predicted

Receptor: P2rx6
Protein name: P2X purinoceptor 6